EC 5.6.2.2: DNA topoisomerase (ATP-hydrolysing) (BRENDA) (part 8 of 13)

Wang, P.; Ownby, S.; Zhang, Z.; Yuan, W.; Li, S. Cytotoxicity and inhibition of DNA topoisomerase I of polyhydroxylated triterpenoids and triterpenoid glycosides (2010), Bioorg. Med. Chem. Lett., 20, 2790-2796.
Organisms: Homo sapiens
Inhibitors (-): no inhibition of Top2 by diverse plant-originated triterpenoids and triterpenoid glycosides, overview
Localisation: nucleus
Source tissue: A-549 cell; carcinoma cell; HL-60 cell; MRC-5 cell; PANC-1 cell; PC-3 cell
Names used: DNA topoisomerase II; Top2

Sperry, J.; Lorenzo-Castrillejo, I.; Brimble, M.A.; Machin, F. Pyranonaphthoquinone derivatives of eleutherin, ventiloquinone L, thysanone and nanaomycin A possessing a diverse topoisomerase II inhibition and cytotoxicity spectrum (2009), Bioorg. Med. Chem., 17, 7131-7137.
Organisms: Homo sapiens, Saccharomyces cerevisiae
Protein: haploid strain BY4741 [Saccharomyces cerevisiae]
Substrates and products: decatenation assay with substrate kinetoplast DNA from protozoa Crithidia fasciculata, and DNA relaxation assay using pRYG plasmid DNA as substrate [Homo sapiens]
Cofactors: ATP [Homo sapiens]
Metals and ions: Mg2+ [Homo sapiens]
Inhibitors (-): (+)-9-demethyleleutherin [Homo sapiens, Saccharomyces cerevisiae]; (+)-deoxyeleutherin [Homo sapiens, Saccharomyces cerevisiae]; (-)-deoxyeleutherin [Homo sapiens, Saccharomyces cerevisiae]; (1R,3R)-8-methoxy-1-methyl-5,10-dioxo-3,4,5,10-tetrahydro-1H-benzo[g]isochromene-3-carboxylic acid [Homo sapiens, Saccharomyces cerevisiae]; (1R,3S)-1,3,8-trimethyl-3,4-dihydro-1H-benzo[g]isochromene-5,10-dione [Homo sapiens, Saccharomyces cerevisiae]; (1R,3S)-7,9-dimethoxy-1,3,6-trimethyl-3,4-dihydro-1H-benzo[g]isochromene-5,10-dione [Homo sapiens, Saccharomyces cerevisiae]; (3S)-3-methyl-7,9-bis(propan-2-yloxy)-3,4-dihydro-1H-benzo[g]isochromene-5,10-dione [Homo sapiens, Saccharomyces cerevisiae]; (3S)-7,9-dihydroxy-3-methyl-3,4-dihydro-1H-benzo[g]isochromene-5,10-dione [Homo sapiens, Saccharomyces cerevisiae]; (3S)-7,9-dimethoxy-3-methyl-3,4-dihydro-1H-benzo[g]isochromene-5,10-dione [Homo sapiens, Saccharomyces cerevisiae]; (3S)-9-hydroxy-7-methoxy-3-methyl-3,4-dihydro-1H-benzo[g]isochromene-5,10-dione [Homo sapiens, Saccharomyces cerevisiae]; 7-methoxyeleutherin [Homo sapiens, Saccharomyces cerevisiae]; deoxynanaomycin A [Homo sapiens, Saccharomyces cerevisiae]; eleutherin [Homo sapiens, Saccharomyces cerevisiae]; the enzyme is inhibited by pyranonaphthoquinone derivatives of eleutherin possessing a diverse topoisomerase II inhibition and cytotoxicity spectrum, the natural products are generally weaker inhibitors than their synthetic counterparts, pyranonaphthoquinones do not unspecifically inactivate enzymatic activity, overview. The nature of the substituents at C1 on the pyran ring and oxygenated substituents on the aryl ring are critical for anti-topoII activity, structure-based mechanism, overview. Synthesis of the dimeric pyranonaphthoquinone core of the cardinalins using a palladium catalysed homocoupling of an aryl triflate as a key step [Homo sapiens]; cytotoxicity of eleutherin and pyranonaphthoquinone derivatives, structure-activity study and mechanism, overview [Saccharomyces cerevisiae]; nanaomycin A [Homo sapiens, Saccharomyces cerevisiae]; thysanone [Homo sapiens, Saccharomyces cerevisiae]; ventiloquinone L [Homo sapiens, Saccharomyces cerevisiae]
pH optimum: 8 (assay at) [Homo sapiens]
Temperature optimum: 37 °C (assay at) [Homo sapiens, Saccharomyces cerevisiae]
Names used: Top2alpha [Homo sapiens, Saccharomyces cerevisiae]; TOPOII [Homo sapiens, Saccharomyces cerevisiae]; Topoisomerase II [Homo sapiens, Saccharomyces cerevisiae]

Leone, S.; Cornetta, T.; Basso, E.; Cozzi, R. Resveratrol induces DNA double-strand breaks through human topoisomerase II interaction (2010), Cancer Lett., 295, 167-172.
Organisms: Homo sapiens
Substrates and products: substrate is kinetoplast DNA for decantenation by TOPOIIalpha
Metals and ions: Mg2+
Inhibitors (-): resveratrol (is able to inhibit the ability of recombinant human TOPO IIalpha to decatenate kDNA, so that it can be considered a TOPO II poison)
Localisation: nucleus
Source tissue: U-87MG cell
pH optimum: 8 (assay at)
Temperature optimum: 37 °C (assay at)
Names used: Topo IIalpha

Shuai, L.; Wang, S.; Zhang, L.; Fu, B.; Zhou, X. Cationic porphyrins and analogues as new DNA topoisomerase I and II inhibitors (2009), Chem. Biodivers., 6, 827-837.
Organisms: Homo sapiens
Inhibitors (-): (1,1',1''-[(6,9-dihydroporphyrin-5,10,15-triyl-k2N22,N24)tris(benzene-4,1-diyloxyethane-2,1-diyl)]tris[1-methylpiperidiniumato(2-)])copper(3+) (strong inhibition); (3,3',3''-[(6,9-dihydroporphyrin-5,10,15-triyl-k2N22,N24)tris(benzene-4,1-diyloxy)]tris(N,N,N-trimethylpropan-1-aminiumato)(2-))copper(3+) (strong inhibition); {1,1',1'',1'''-[(1,4-dihydroporphyrin-5,10,15,20-tetrayl-k4N21,N22,N23,N24)tetrakis(benzene-4,1-diylmethanediyl)]tetrakis[1-methylpiperidiniumato(2-)]}nickel(4+) tetraiodide (strong inhibition); {2,2',2'',2''',2'''',2''''',2'''''',2'''''''-[(5,28-dihydro-29H,31H-tetrabenzoporphine-2,3,9,10,16,17,23,24-octayl-k4N29,N30,N31,N32)octasulfanediyl]octakis(N,N-diethyl-N-methylethanaminiumato)(2-)}zinc(8+) octaiodide (strong inhibition)
Names used: topo II; Topoisomerase II

Mondrala, S.; Eastmond, D.A. Topoisomerase II inhibition by the bioactivated benzene metabolite hydroquinone involves multiple mechanisms (2010), Chem. Biol. Interact., 184, 259-268.
Organisms: Homo sapiens
Substrates and products: catalytic cycle of topoisomerase II, overview
Cofactors: ATP
Metals and ions: Mg2+
Inhibitors (-): Aclarubicin (inhibits enzyme binding to the DNA substrate); Benzene (enzyme inhibition by benzene and its metabolites represents a potential mechanism by which benzene can induce its chromosome-altering and leukemogenic effects); etoposide (inhibits ADP and T segment release); hydroquinone (hydroquinone inhibits topoII at the DNA binding stage as well as in the closed clamp stage in the catalytic cycle, thereby interfering with either the binding to, or the release of, DNA from the enzyme, inhibition mechanism, overview); ICRF 187 (inhibits ATP hydrolysis); ICRF 193 (inhibits ATP hydrolysis); Merbarone (inhibits, ATP binding, dimerization and DNA double strand break, and thus stabilization of the DNA-enzyme complex); inhibitor binding and inhibition mechanisms, overview
pH optimum: 7.3 (assay at)
Temperature optimum: 37 °C (assay at)
Names used: topIIalpha; TOPOII; Topoisomerase II

Germe, T.; Miller, K.; Cooper, J.P. A non-canonical function of topoisomerase II in disentangling dysfunctional telomeres (2009), EMBO J., 28, 2803-2811.
Organisms: Schizosaccharomyces pombe
Natural substrates and products: the top2-191 allele acts in a dominant manner to suppress mutant taz1DELTA cold sensitivity. This suppression does not rely on the decatenation activity of Top2 and is independent of its DNA strand-passage activity. Taz1 binds telomeres, which promotes smooth replication fork progression through the repetitive telomeric sequences. The enhanced presence of reaction intermediates in which Top2 is clamped around DNA, promotes the removal of telomeric entanglements in vivo, independently of catalytic cycle completion. Modelling of how the clamped enzyme-DNA complex promotes proper chromosomal segregation, overview
Substrates and products: cleavage of supercoiled pBR322 DNA
Cofactors: ATP
Metals and ions: Mg2+
Function: physiological function (the decatenation activity of topoisomerase II is essential for chromosomal segregation in mitosis)
Variants: K423Q (the mutation almost completely abolishes the ability of Top2 to accomplish plasmid relaxation at all temperatures, Top2-K423Q is essentially dead for multiple strand passage events); purified mutant Top2-191 shows a slower catalytic cycle than wild-type Top2 at permissive temperature. Top2-191 allele loses its decatenation activity at 36°C, causing chromosomal segregation defects, however, at 19°C, it gains a function that promotes chromosomal segregation, phenotypes, overview; Y835F (the Top2-191-Y835F mutant completely suppresses taz1DELTA cold sensitivity, the cleavage-dead allele of Top2-191 favours the closed clamp as the relevant suppressing intermediate)
Subunits: homodimer
pH optimum: 7.8 (assay at)
Cloning: expression of wild-type and mutant enzymes in Saccharomyces cerevisiae
Names used: Top2; Topoisomerase II

Chen, Z.; Liang, X.; Zhang, H.; Xie, H.; Liu, J.; Xu, Y.; Zhu, W.; Wang, Y.; Wang, X.; Tan, S.; Kuang, D.; Qian, X. A new class of naphthalimide-based antitumor agents that inhibit topoisomerase II and induce lysosomal membrane permeabilization and apoptosis (2010), J. Med. Chem., 53, 2589-2600.
Organisms: Homo sapiens
Substrates and products: DNA intercalating, relaxation, and decantenation of supercoiled pBR322 DNA
Cofactors: ATP
Metals and ions: Mg2+
Inhibitors (-): 2-(3-(2-(dimethylamino)ethylamino)propyl)-6-(dodecylamino)-1H-benzo[de]isoquinoline-1,3(2H)-dione; 2-(3-(2-(dimethylamino)ethylamino)propyl)-6-(octylamino)-1H-benzo[de]isoquinoline-1,3(2H)-dione; 2-(3-(4-methylpiperazin-1-yl)propyl)-6-(octylamino)-1H-benzo-[de]isoquinoline-1,3(2H)-dione; 2-(3-(dimethylamino)propyl)-6-(methylamino)-1H-benzo[de]isoquinoline-1,3(2H)-dione; 2-(3-(dimethylamino)propyl)-6-(octylamino)-1H-benzo[de]isoquinoline-1,3(2H)-dione; 2-dodecyl-6-(2-(4-methylpiperazin-1-yl)ethylamino)-1H-benzo[de]isoquinoline-1,3(2H)-dione; 2-dodecyl-6-(octylamino)-1H-benzo[de]isoquinoline-1,3(2H)-dione; 6-(2-(2-(dimethylamino)ethylamino)ethylamino)-2-dodecyl-1H-benzo[de]isoquinoline-1,3(2H)-dione; 6-(2-(2-(dimethylamino)ethylamino)ethylamino)-2-octyl-1H-benzo[de]isoquinoline-1,3(2H)-dione; 6-(2-(4-methylpiperazin-1-yl)ethylamino)-2-octyl-1H-benzo[de]isoquinoline-1,3(2H)-dione; 6-(2-(dimethylamino)ethylamino)-2-dodecyl-1H-benzo[de]isoquinoline-1,3(2H)-dione; 6-(dodecylamino)-2-(3-(4-methylpiperazin-1-yl)propyl)-1H-benzo-[de]isoquinoline-1,3(2H)-dione; amonafide; doxorubicin
IC50: in vivo IC50 values of inhibitors in different cancer cell lines in a cytotoxicity assay, overview
Localisation: nucleus
Source tissue: carcinoma cell; HeLa cell (a cervical carcinoma cell line); HL-60 cell (a promyelocytic leukemia cell line); LS-174T cell (a colon adenocarcinoma cell line); MCF-7 cell (a caucasian breast adenocarcinoma cell line); MKN-45 cell (a gastric cancer cell line)
pH optimum: 7.4-8 (assay at, dependent on reaction step)
Temperature optimum: 37 °C (assay at)
Names used: TOPOII; Topoisomerase II

Hu, C.; Xu, D.; Du, W.; Qian, S.; Wang, L.; Lou, J.; He, Q.; Yang, B.; Hu, Y. Novel 4 beta-anilino-podophyllotoxin derivatives: design synthesis and biological evaluation as potent DNA-topoisomerase II poisons and anti-MDR agents (2010), Mol. Biosyst., 6, 410-420.
Organisms: Homo sapiens
Inhibitors (-): (5R,5aR,8aS,9S)-5-(4-hydroxy-3,5-dimethoxyphenyl)-9-(1H-pyrrolo[2,3-b]pyridin-6-ylamino)-5,8,8a,9-tetrahydrofuro[3',4':6,7]naphtho[2,3-d][1,3]dioxol-6(5aH)-one; (5R,5aR,8aS,9S)-5-(4-hydroxy-3,5-dimethoxyphenyl)-9-(4H-1,2,4-triazol-3-ylamino)-5,8,8a,9-tetrahydrofuro[3',4':6,7]naphtho[2,3-d][1,3]dioxol-6(5aH)-one; (5R,5aR,8aS,9S)-5-(4-hydroxy-3,5-dimethoxyphenyl)-9-(9H-purin-6-ylamino)-5,8,8a,9-tetrahydrofuro[3',4':6,7]naphtho[2,3-d][1,3]dioxol-6(5aH)-one; (5R,5aR,8aS,9S)-5-(4-hydroxy-3,5-dimethoxyphenyl)-9-(imidazo[1,2-a]pyridin-8-ylamino)-5,8,8a,9-tetrahydrofuro[3',4':6,7]naphtho[2,3-d][1,3]dioxol-6(5aH)-one; (5R,5aR,8aS,9S)-5-(4-hydroxy-3,5-dimethoxyphenyl)-9-{[3-(methylamino)pyridin-2-yl]amino}-5,8,8a,9-tetrahydrofuro[3',4':6,7]naphtho[2,3-d][1,3]dioxol-6(5aH)-one; (5R,5aR,8aS,9S)-5-(4-hydroxy-3,5-dimethoxyphenyl)-9-{[3-(piperidin-1-ylmethyl)phenyl]amino}-5,8,8a,9-tetrahydrofuro[3',4':6,7]naphtho[2,3-d][1,3]dioxol-6(5aH)-one (molecular docking to MDR protein); (5R,5aR,8aS,9S)-5-(4-hydroxy-3,5-dimethoxyphenyl)-9-{[3-(pyrrolidin-1-ylmethyl)phenyl]amino}-5,8,8a,9-tetrahydrofuro[3',4':6,7]naphtho[2,3-d][1,3]dioxol-6(5aH)-one; (5R,5aR,8aS,9S)-5-(4-hydroxy-3,5-dimethoxyphenyl)-9-{[4-(piperidin-1-ylmethyl)phenyl]amino}-5,8,8a,9-tetrahydrofuro[3',4':6,7]naphtho[2,3-d][1,3]dioxol-6(5aH)-one; (5R,5aR,8aS,9S)-5-(4-hydroxy-3,5-dimethoxyphenyl)-9-{[4-(pyrrolidin-1-ylmethyl)phenyl]amino}-5,8,8a,9-tetrahydrofuro[3',4':6,7]naphtho[2,3-d][1,3]dioxol-6(5aH)-one; (5R,5aR,8aS,9S)-9-({3-[(diethylamino)methyl]phenyl}amino)-5-(4-hydroxy-3,5-dimethoxyphenyl)-5,8,8a,9-tetrahydrofuro[3',4':6,7]naphtho[2,3-d][1,3]dioxol-6(5aH)-one; (5R,5aR,8aS,9S)-9-({4-[(diethylamino)methyl]phenyl}amino)-5-(4-hydroxy-3,5-dimethoxyphenyl)-5,8,8a,9-tetrahydrofuro[3',4':6,7]naphtho[2,3-d][1,3]dioxol-6(5aH)-one; (5R,5aR,8aS,9S)-9-[(5,6-diphenyl-1,2,4-triazin-3-yl)amino]-5-(4-hydroxy-3,5-dimethoxyphenyl)-5,8,8a,9-tetrahydrofuro[3',4':6,7]naphtho[2,3-d][1,3]dioxol-6(5aH)-one; (5R,5aR,8aS,9S)-9-[(6-aminopyridin-2-yl)amino]-5-(4-hydroxy-3,5-dimethoxyphenyl)-5,8,8a,9-tetrahydrofuro[3',4':6,7]naphtho[2,3-d][1,3]dioxol-6(5aH)-one; etoposide; design, synthesis, and inhibitory potencies of 4beta-anilino-podophyllotoxin analogues, derived from etoposide, overview. The compounds stabilize the covalent TopoII-DNA cleavage complex by inhibiting the TopoII-mediated religation reaction, in vitro antiproliferation activities against three drug-resistance tumor cell lines; podophyllotoxin
IC50: in vitro antiproliferation activities against three drug-resistance tumor cell lines of 4beta-anilino-podophyllotoxin analogues, IC50 values
Localisation: nucleus
Source tissue: A-549 cell; K-562 cell; U-251 cell; U-251 MG cell
Names used: DNA-topoisomerase II

Dovey, M.; Patton, E.E.; Bowman, T.; North, T.; Goessling, W.; Zhou, Y.; Zon, L.I. Topoisomerase II alpha is required for embryonic development and liver regeneration in zebrafish (2009), Mol. Cell. Biol., 29, 3746-3753.
Organisms: Danio rerio, Danio rerio AB
Protein: gene can4 [Danio rerio, Danio rerio AB]
Natural substrates and products: top2a is required for decatenation but not for condensation in embryonic mitoses [Danio rerio, Danio rerio AB]
Function: physiological function (topoisomerase II alpha is required for embryonic development and liver regeneration, it is a haploinsufficient regulator of adult liver regrowth, but not of other adult tissues) [Danio rerio]
Localisation: nucleus [Danio rerio]
Source tissue: embryo (endogenous expression pattern of top2a during development, overview) [Danio rerio]; liver [Danio rerio]
Variants: a gene can4 mutant shows impaired embryonal development, phenotype, overview [Danio rerio]
Cloning: gene can4, endogenous expression pattern of top2a during development, overview [Danio rerio]
Names used: top2a [Danio rerio]; topoisomerase II alpha [Danio rerio]

Nitiss, J.L. DNA topoisomerase II and its growing repertoire of biological functions (2009), Nat. Rev. Cancer, 9, 327-337.
Organisms: Homo sapiens, Saccharomyces cerevisiae
Reaction and mechanism: ATP-dependent breakage, passage and rejoining of double-stranded DNA (reaction mechanism, overview) [Homo sapiens, Saccharomyces cerevisiae]
Natural substrates and products: the enzyme introduces transient double strand breaks to alter DNA topology, generation of a transient double strand break, with each subunit breaking one DNA strand. The mechanism of DNA cleavage provides several distinct advantages including the protection of DNA ends and the ability to quickly and efficiently religate the DNA strand break. The positively supercoiled DNA at the replication fork can isomerize by migration of the positive supercoiling into wrapping of the two replicated strands. This structure called a precatenane, is a substrate for Top2 mediated DNA catenation, and may represent a plausible mechanism for Top2 action during replication elongation [Homo sapiens, Saccharomyces cerevisiae]
Substrates and products: reaction mechanism, DNA cleavage by Top2 uses a tyrosine that is activated to attack the phosphodiester backbone of DNA and form a phosphotyrosine linkage, overview [Saccharomyces cerevisiae]; reaction mechanism, DNA cleavage by Top2 uses a tyrosine that is activated to attack the phosphodiester backbone of DNA and form a phosphotyrosine linkage. Topological changes in DNA require the introduction of DNA strand breaks, and topoisomerases provide a safe mechanism for introducing these changes, overview [Homo sapiens]
Cofactors: ATP (the N-terminal domain of the protein carries the ATP binding domain consisting of a GHKL fold) [Homo sapiens, Saccharomyces cerevisiae]
Inhibitors (-): etoposide (inhibits the religation step and traps Top2 as a covalent complex with the enzyme covalently bound to DNA with broken DNA strands) [Homo sapiens]; ICRF-187 [Homo sapiens, Saccharomyces cerevisiae]; ICRF-193 [Homo sapiens, Saccharomyces cerevisiae]; mAMSA (inhibits the religation step and traps Top2 as a covalent complex with the enzyme covalently bound to DNA with broken DNA strands) [Homo sapiens]
Function: malfunction (topoisomerase II poisons generate DNA damage, in addition to inhibition of enzyme activity, and cause delay of cell cycle progression due to DNA damage checkpoints) [Homo sapiens, Saccharomyces cerevisiae]; physiological function (Top2 functions, such as DNA replication, transcription and chromosome segregation, are processes that are essential for preventing tumorigenesis. Top2 plays a key role in chromosome structure and chromosome condensation) [Homo sapiens, Saccharomyces cerevisiae]
Localisation: nucleus [Homo sapiens, Saccharomyces cerevisiae]
Source tissue: carcinoma cell [Homo sapiens]
Variants: cells depleted of Top2 can complete replication, but not chromosome decatenation, and lose viability at mitosis, Top2 depeletion phenotype, overview [Homo sapiens, Saccharomyces cerevisiae]
Subunits: homodimer (domain structure and fucntions, overview) [Homo sapiens, Saccharomyces cerevisiae]
Names used: DNA topoisomerase II [Homo sapiens, Saccharomyces cerevisiae]; Top2 [Homo sapiens, Saccharomyces cerevisiae]; type II topoisomerase [Homo sapiens, Saccharomyces cerevisiae]

Collins, T.R.; Hammes, G.G.; Hsieh, T.S. Analysis of the eukaryotic topoisomerase II DNA gate: a single-molecule FRET and structural perspective (2009), Nucleic Acids Res., 37, 712-720.
Organisms: Homo sapiens, Saccharomyces cerevisiae
Protein: TOP2 (P06786) [Saccharomyces cerevisiae]
Substrates and products: DNA cleavage, aperture, closure and religation are critical steps in the topo II reaction cycle, topo II DNA gate dynamics, single-molecule FRET experiments, role of T-segment in gate opening, overview [Homo sapiens, Saccharomyces cerevisiae]
Cofactors: ATP (required) [Homo sapiens, Saccharomyces cerevisiae]
Metals and ions: Mg2+ (required) [Homo sapiens, Saccharomyces cerevisiae]
Localisation: nucleus [Homo sapiens, Saccharomyces cerevisiae]
Subunits: dimer (determination and analysis of N- nad C-terminal fragments, comparison to the enzyme from Saccharomyces cerevisiae, overview. The N-terminal region bears the characteristic GHKL ATP-binding fold, while the C-terminal region comprises the transducer domain) [Homo sapiens]; dimer (determination and analysis of N- nad C-terminal fragments, comparison to the human enzyme, overview. The N-terminal region bears the characteristic GHKL ATP-binding fold, while the C-terminal region comprises the transducer domain) [Saccharomyces cerevisiae]; dimer (determination and analysis of N- and C-terminal fragments, comparison to the enzyme from Saccharomyces cerevisiae, overview. The N-terminal region bears the characteristic GHKL ATP-binding fold, while the C-terminal region comprises the transducer domain) [Homo sapiens]; dimer (determination and analysis of N- and C-terminal fragments, comparison to the human enzyme, overview. The N-terminal region bears the characteristic GHKL ATP-binding fold, while the C-terminal region comprises the transducer domain) [Saccharomyces cerevisiae]
Crystal structure: crystal structure analysis, overview [Homo sapiens, Saccharomyces cerevisiae]
Names used: topo II [Homo sapiens, Saccharomyces cerevisiae]; Topoisomerase II [Homo sapiens, Saccharomyces cerevisiae]; type II DNA topoisomerase [Homo sapiens, Saccharomyces cerevisiae]

Sciandrello, G.; Mauro, M.; Caradonna, F.; Catanzaro, I.; Saverini, M.; Barbata, G. Acrylamide catalytically inhibits topoisomerase II in V79 cells (2010), Toxicol. In Vitro, 24, 830-834.
Organisms: Cricetulus griseus
Substrates and products: the enzyme converts kinetoplast DNA to the decatenated form. Cleavage of pBR322 DNA
Cofactors: ATP
Metals and ions: Mg2+
Inhibitors (-): Acrylamide (acrylamide is a catalytic inhibitor, no enzyme poison, it antagonizes the effect of etoposide, a topoisomerase II poison, and inhibits the enzyme in vivo in V-79 cells. Acrylamide reduces the level of catalytically active cellular topoisomerase II available for the action of etoposide. Assay in presence of DTT)
Localisation: nucleus
Source tissue: V-79 cell
pH optimum: 8 (assay at)
Temperature optimum: 37 °C (assay at)
Names used: Topoisomerase II

Pitts, S.L.; Jablonksy, M.J.; Duca, M.; Dauzonne, D.; Monneret, C.; Arimondo, P.B.; Anklin, C.; Graves, D.E.; Osheroff, N. Contributions of the D-ring to the activity of etoposide against human topoisomerase IIalpha: potential interactions with DNA in the ternary enzyme-drug-DNA complex (2011), Biochemistry, 50, 5058-5066.
Organisms: Homo sapiens
Substrates and products: cleavage of negatively supercoiled pBR322 plasmid DNA by topoisomerase IIalpha
Metals and ions: Mg2+ (required)
Inhibitors (-): etoposide (etoposide is a widely prescribed anticancer drug that stabilizes covalent topoisomerase II-cleaved DNA complexes. The drug contains a polycyclic ring system, a glycosidic moiety at C4, and a pendant ring at C1. Interactions between topoisomerase IIalpha and etoposide in the binary enzyme-drug complex are mediated by substituents on the A-, B-, and E-rings of etoposide. The D-ring alterations all decrease the ability of etoposide to enhance DNA cleavage mediated by the enzyme in vitro and in cultured cells, and also weaken etoposide binding in the ternary enzyme-drug-DNA complex and altered sites of enzyme-mediated DNA cleavage. NMR spectroscopic interaction analysis, overview)
pH optimum: 6.9 (assay at)
Temperature optimum: 37 °C (assay at)
Cloning: expression of topoisomerase IIalpha in Saccharomyces cerevisiae
Names used: topoisomerase IIalpha

Na, Y.; Nam, J.M. Synthesis and topoisomerase II inhibitory and cytotoxic activity of oxiranylmethoxy- and thiiranylmethoxy-chalcone derivatives (2011), Bioorg. Med. Chem. Lett., 21, 211-214.
Organisms: Homo sapiens
Inhibitors (-): (2E)-1,3-bis[4-(oxiran-2-ylmethoxy)phenyl]prop-2-en-1-one (inhibition in vivo in cancer cells, IC50 values, overview); (2E)-1,3-bis[4-(thiiran-2-ylmethoxy)phenyl]prop-2-en-1-one (inhibition in vivo in cancer cells, IC50 values, overview); (2E)-1-(4-methoxyphenyl)-3-[4-(oxiran-2-ylmethoxy)phenyl]prop-2-en-1-one (inhibition in vivo in cancer cells, IC50 values, overview); (2E)-1-(4-methoxyphenyl)-3-[4-(thiiran-2-ylmethoxy)phenyl]prop-2-en-1-one (inhibition in vivo in cancer cells, IC50 values, overview); (2E)-1-[2,4-bis(thiiran-2-ylmethoxy)phenyl]-3-(4-methoxyphenyl)prop-2-en-1-one (inhibition in vivo in cancer cells, IC50 values, overview); (2E)-1-[4-(3-chloro-2-hydroxypropoxy)phenyl]-3-(4-methoxyphenyl)prop-2-en-1-one (inhibition in vivo in cancer cells, IC50 values, overview); (2E)-3-(4-methoxyphenyl)-1-[4-(oxiran-2-ylmethoxy)phenyl]prop-2-en-1-one (inhibition in vivo in cancer cells, IC50 values, overview); (2E)-3-(4-methoxyphenyl)-1-[4-(thiiran-2-ylmethoxy)phenyl]prop-2-en-1-one (inhibition in vivo in cancer cells, IC50 values, overview); (2E)-3-[2-methoxy-4-(oxiran-2-ylmethoxy)phenyl]-1-[4-(oxiran-2-ylmethoxy)phenyl]prop-2-en-1-one (inhibition in vivo in cancer cells, IC50 values, overview); (2E)-3-[4-(3-chloro-2-hydroxypropoxy)phenyl]-1-(4-methoxyphenyl)prop-2-en-1-one (inhibition in vivo in cancer cells, IC50 values, overview); 1,3-bis(oxiran-2-ylmethoxy)-9H-xanthen-9-one (inhibition in vivo in cancer cells, IC50 values, overview); 6-hydroxy-8-(thiiran-2-ylmethoxy)-5H-chromeno[2,3-b]pyridin-5-one (inhibition in vivo in cancer cells, IC50 values, overview); adriamycin; camptothecin; etoposide; licochalcone A; licochalcone E; synthesis and inhibitory potencial of bisoxiranylmethoxy- and bisthiiranylmethoxy-chalcone derivatives on topoisomerase II, overview. No inhibition of topoisomerase I, EC 5.99.1.2
Localisation: nucleus
Source tissue: DU-145 cell; HCT-15 cell; K-562 cell; MCF-7 cell
Names used: Topoisomerase II

Ahn, G.; Schifano-Faux, N.; Goossens, J.F.; Baldeyrou, B.; Couture, A.; Grandclaudon, P.; Lansiaux, A.; Ryckebusch, A. Synthesis, cytotoxicity and topoisomerase inhibition properties of multifarious aminoalkylated indeno[1,2-c]isoquinolin-5,11-diones (2011), Bioorg. Med. Chem. Lett., 21, 2259-2263.
Organisms: Homo sapiens
Inhibitors (-): 6-[2-(dimethylamino)ethyl]-8-hydroxy-5H-indeno[1,2-c]isoquinoline-5,11(6H)-dione (moderate inhibition); 6-[2-(dimethylamino)ethyl]-8-[3-(dimethylamino)propoxy]-5H-indeno[1,2-c]isoquinoline-5,11(6H)-dione (strong inhibition); 6-[3-(dimethylamino)propyl]-8-hydroxy-5H-indeno[1,2-c]isoquinoline-5,11(6H)-dione (moderate inhibition); 6-[4-(dimethylamino)butyl]-8-[2-(dimethylamino)ethoxy]-5H-indeno[1,2-c]isoquinoline-5,11(6H)-dione (weak inhibition); 6-[4-(dimethylamino)butyl]-8-[3-(dimethylamino)propoxy]-5H-indeno[1,2-c]isoquinoline-5,11(6H)-dione (weak inhibition); 8-[2-(dimethylamino)ethoxy]-6-[2-(dimethylamino)ethyl]-5H-indeno[1,2-c]isoquinoline-5,11(6H)-dione (very strong inhibition); 8-[3-(dimethylamino)propoxy]-6-[3-(dimethylamino)propyl]-5H-indeno[1,2-c]isoquinoline-5,11(6H)-dione (strong inhibition); etoposide (very strong inhibition); synthesis, cytotoxicity and topoisomerase inhibition properties of multifarious aminoalkylated indeno[1,2-c]isoquinolin-5,11-diones, overview
Source tissue: HL-60 cell
Names used: topo II; Topoisomerase II

Karki, R.; Thapa, P.; Kang, M.J.; Jeong, T.C.; Nam, J.M.; Kim, H.L.; Na, Y.; Cho, W.J.; Kwon, Y.; Lee, E.S. Synthesis, topoisomerase I and II inhibitory activity, cytotoxicity, and structure-activity relationship study of hydroxylated 2,4-diphenyl-6-aryl pyridines (2010), Bioorg. Med. Chem., 18, 3066-3077.
Organisms: Homo sapiens
Substrates and products: cleavage of negatively supercoiled pBR322 plasmid DNA by topoisomerase IIalpha
Inhibitors (-): 2,2'-(4-phenylpyridine-2,6-diyl)diphenol (42.7% inhibition at 0.1 mM); 2-(2,6-diphenylpyridin-4-yl)phenol; 2-(4,6-diphenylpyridin-2-yl)phenol; 2-(4-phenyl-2,2'-bipyridin-6-yl)phenol; 2-(4-phenyl-2,3'-bipyridin-6-yl)phenol; 2-(4-phenyl-2,4'-bipyridin-6-yl)phenol; 2-(6-phenyl-2,2'-bipyridin-4-yl)phenol; 2-(6-phenyl-2,3'-bipyridin-4-yl)phenol; 2-(6-phenyl-2,4'-bipyridin-4-yl)phenol; 2-[4-phenyl-6-(thiophen-2-yl)pyridin-2-yl]phenol; 2-[4-phenyl-6-(thiophen-3-yl)pyridin-2-yl]phenol; 2-[6-(furan-2-yl)-4-phenylpyridin-2-yl]phenol; 3,3'-(4-phenylpyridine-2,6-diyl)diphenol (86.5% inhibition at 0.1 mM); 3-(2,6-diphenylpyridin-4-yl)phenol (68.2% inhibition at 0.1 mM); 3-(4,6-diphenylpyridin-2-yl)phenol (48.4% inhibition at 0.1 mM); 3-(4-phenyl-2,2'-bipyridin-6-yl)phenol; 3-(4-phenyl-2,3'-bipyridin-6-yl)phenol; 3-(4-phenyl-2,4'-bipyridin-6-yl)phenol (3.6% inhibition at 0.1 mM); 3-(6-phenyl-2,2'-bipyridin-4-yl)phenol (48.1% inhibition at 0.1 mM); 3-(6-phenyl-2,3'-bipyridin-4-yl)phenol (37.1% inhibition at 0.1 mM); 3-(6-phenyl-2,4'-bipyridin-4-yl)phenol (42.8% inhibition at 0.1 mM); 3-[2-(furan-2-yl)-6-phenylpyridin-4-yl]phenol (47.5% inhibition at 0.1 mM); 3-[2-phenyl-6-(thiophen-2-yl)pyridin-4-yl]phenol (57.5% inhibition at 0.1 mM); 3-[2-phenyl-6-(thiophen-3-yl)pyridin-4-yl]phenol (52.6% inhibition at 0.1 mM); 3-[4-phenyl-6-(thiophen-2-yl)pyridin-2-yl]phenol (53.8% inhibition at 0.1 mM); 3-[4-phenyl-6-(thiophen-3-yl)pyridin-2-yl]phenol (51.8% inhibition at 0.1 mM); 3-[6-(furan-2-yl)-4-phenylpyridin-2-yl]phenol (51.6% inhibition at 0.1 mM); 4,4'-(4-phenylpyridine-2,6-diyl)diphenol (76.8% inhibition at 0.1 mM); 4-(2,6-diphenylpyridin-4-yl)phenol; 4-(4,6-diphenylpyridin-2-yl)phenol (27.6% inhibition at 0.1 mM); 4-(4-phenyl-2,2'-bipyridin-6-yl)phenol; 4-(4-phenyl-2,3'-bipyridin-6-yl)phenol (18.6% inhibition at 0.1 mM); 4-(4-phenyl-2,4'-bipyridin-6-yl)phenol; 4-(6-phenyl-2,2'-bipyridin-4-yl)phenol; 4-(6-phenyl-2,3'-bipyridin-4-yl)phenol; 4-(6-phenyl-2,4'-bipyridin-4-yl)phenol (8.4% inhibition at 0.1 mM); 4-[2-(furan-2-yl)-6-phenylpyridin-4-yl]phenol (30.2% inhibition at 0.1 mM); 4-[2-phenyl-6-(thiophen-2-yl)pyridin-4-yl]phenol; 4-[2-phenyl-6-(thiophen-3-yl)pyridin-4-yl]phenol; 4-[4-phenyl-6-(thiophen-2-yl)pyridin-2-yl]phenol (35.4% inhibition at 0.1 mM); 4-[4-phenyl-6-(thiophen-3-yl)pyridin-2-yl]phenol (38.3% inhibition at 0.1 mM); 4-[6-(furan-2-yl)-4-phenylpyridin-2-yl]phenol (35.2% inhibition at 0.1 mM); synthesis, topoisomerase IIalpha inhibitory activity, cytotoxicity in human cancer cell lines, and structure-activity relationship study of hydroxylated 2,4-diphenyl-6-aryl pyridines, overview. Hydroxyl substitution at 3- or 3'-position of phenyl ring on 2,4-diphenyl-6-aryl pyridines might be required in order to show significant topo inhibitory activity
pH optimum: 7.9 (assay at)
Temperature optimum: 37 °C (assay at)
Names used: DNA topoisomerase IIalpha

Shi, W.; Marcus, S.L.; Lowary, T.L. Cytotoxicity and topoisomerase I/II inhibition of glycosylated 2-phenyl-indoles, 2-phenyl-benzo[b]thiophenes and 2-phenyl-benzo[b]furans (2011), Bioorg. Med. Chem., 19, 603-612.
Organisms: Homo sapiens
Substrates and products: cleavage of negatively supercoiled pBR322 plasmid DNA and of pRYG supercoiled DNA by topoisomerase IIalpha
Cofactors: ATP
Metals and ions: Mg2+ (required)
Inhibitors (-): (2S,3R,4S,6R)-4-amino-2-methyl-6-((3-(2-phenyl-1-tosyl-1H-indol-3-yl)prop-2-yn-1-yl)oxy)tetrahydro-2H-pyran-3-ol (103% inhibition at 0.1 mM); (2S,3R,4S,6R)-4-amino-2-methyl-6-((3-(2-phenylbenzofuran-3-yl)prop-2-yn-1-yl)oxy)tetrahydro-2H-pyran-3-ol (5.5% inhibition at 0.1 mM); (2S,3R,4S,6R)-4-amino-2-methyl-6-((3-(2-phenylbenzo[b]thiophen-3-yl)prop-2-yn-1-yl)oxy)tetrahydro-2H-pyran-3-ol (22.2% inhibition at 0.1 mM); (2S,3R,4S,6R)-4-amino-2-methyl-6-(3-(2-phenyl-1H-indol-3-yl)prop-2-ynyloxy)tetrahydro-2H-pyran-3-ol (55.5% inhibition at 0.1 mM); (2S,3S,6R)-2-methyl-6-(3-(2-phenyl-1-tosyl-1H-indol-3-yl)prop-2-ynyloxy)tetrahydro-2H-pyran-3-amine (86.2% inhibition at 0.1 mM); (2S,3S,6R)-2-methyl-6-(3-(2-phenyl-1H-indol-3-yl)prop-2-ynyloxy)tetrahydro-2H-pyran-3-amine (39.5% inhibition at 0.1 mM); (2S,3S,6R)-2-methyl-6-(3-(2-phenylbenzo[b]thiophen-3-yl)prop-2-ynyloxy)tetrahydro-2H-pyran-3-amine (16.4% inhibition at 0.1 mM); 3-(2-phenyl-1-benzofuran-3-yl)prop-2-yn-1-yl 3-amino-2,3,6-trideoxy-b-D-arabino-hexopyranoside (6.5% inhibition at 0.1 mM); 3-(2-phenyl-1-benzothiophen-3-yl)prop-2-yn-1-yl 3-amino-2,3,6-trideoxy-b-D-arabino-hexopyranoside (5.8% inhibition at 0.1 mM); 3-(2-phenyl-1H-indol-3-yl)prop-2-yn-1-yl 3-amino-2,3,6-trideoxy-b-D-arabino-hexopyranoside (7.1% inhibition at 0.1 mM); 3-[1-[(4-methylphenyl)sulfonyl]-2-phenyl-1H-indol-3-yl]prop-2-yn-1-yl 3-amino-2,3,6-trideoxy-b-D-arabino-hexopyranoside (101% inhibition at 0.1 mM); topoisomerase IIalpha inhibition of glycosylated 2-phenyl-indoles, 2-phenyl-benzo[b]thiophenes and 2-phenyl-benzo[b]furans, overview. Analysis of cytotoxocity against three human non-tumor cell lines analyzed by the MTS (3-(4,5-dimethylthiazol-2-yl)-5-(3-carboxymethoxyphenyl)-2-(4-sulfophenyl)-2H-tetrazolium) cell viability assay. No inhibition by 9
Source tissue: TE 353.Sk cell
Temperature optimum: 37 °C (assay at)
Names used: topo II; Topoisomerase II; topoisomerase IIalpha

Kundukad, B.; van der Maarel, J.R. Control of the flow properties of DNA by topoisomerase II and its targeting inhibitor (2010), Biophys. J., 99, 1906-1915.
Organisms: Homo sapiens
Cofactors: ATP
Metals and ions: Mg2+ (required)
Inhibitors (-): adenylyl-imidodiphosphate (i.e. AMP-PNP. In mixtures of AMP-PNP and ATP, the double-strand passage reaction of the enzyme gets blocked and progressively fewer entanglements are relaxed. A total replacement of ATP by AMP-PNP results in a temporal increase in elasticity at higher frequencies, but no transition to an elastic gel with fixed cross-links)
Function: physiological function (double-strand passage facilitated by topoisomerase II controls DNA rheology, effect of topoisomerase II on the viscoelasticity, mechanism analysis using a system with bacteriophage lambda-DNA, the entanglements can be relaxed by topoisomerase II in conjunction with the consumption of ATP, overview)
Source tissue: commercial preparation
pH optimum: 7.9 (assay at)
Names used: topoisomerase IIalpha